Enzyme: phytoene desaturase (zeta-carotene-forming)
EC 1.3.99.29
Class: Oxidoreductases > Acting on the CH-CH group of donors > With unknown physiological acceptors
Systematic name: 15-cis-phytoene:acceptor oxidoreductase (zeta-carotene-forming)
Also called: CrtIa; 2-step phytoene desaturase (ambiguous); two-step phytoene desaturase (ambiguous)

Reaction:
15-cis-phytoene + 2 acceptor = all-trans-zeta-carotene + 2 reduced acceptor (overall reaction)
(1a) 15-cis-phytoene + acceptor = all-trans-phytofluene + reduced acceptor
(1b) all-trans-phytofluene + acceptor = all-trans-zeta-carotene + reduced acceptor

Reactions in KEGG:
all-trans-Phytofluene + Acceptor <=> all-trans-zeta-Carotene + Reduced acceptor (R04787)
15-cis-Phytoene + Acceptor <=> all-trans-Phytofluene + Reduced acceptor (R09692)
15-cis-Phytoene + 2 Acceptor <=> all-trans-zeta-Carotene + 2 Reduced acceptor (R09693)

Substrates:
15-cis-phytoene; acceptor; all-trans-phytofluene

Products:
all-trans-zeta-carotene; reduced acceptor; all-trans-phytofluene

Pathways:
Metabolic pathways (map01100)
Biosynthesis of secondary metabolites (map01110)

Comment:
The enzyme is involved in carotenoid biosynthesis and catalyses up to two desaturation steps (cf. EC 1.3.99.28 [phytoene desaturase (neurosporene-forming)], EC 1.3.99.30 [phytoene desaturase (3,4-didehydrolycopene-forming)] and EC 1.3.99.31 [phytoene desaturase (lycopene-forming)]).

Orthologs:
phytoene desaturase (crtI, K10027)

History:
EC 1.3.99.29 created 2011

References:
Iniesta AA et al. Cooperation of two carotene desaturases in the production of lycopene in Myxococcus xanthus. FEBS J 274:4306-14 (2007) PMID:17662111
